MNXR173254: N-Acyl-O-acetylneuraminate O-acetylesterase

Reaction: N-acetyl-alpha-neuraminate (MNXM1106048) + acetate (MNXM26) = N-Acetyl-O-acetylneuraminate (MNXM740041) + H2O (WATER)
Not balanced or not checked.
Compounds:
- N-acetyl-alpha-neuraminate (MNXM1106048; chebi:58770), C11H18NO9, charge -1, SMILES CC(=O)N[C@H]1[C@H]([C@H](O)[C@H](O)CO)O[C@@](O)(C(=O)[O-])C[C@@H]1O
- acetate (MNXM26; chebi:30089), C2H3O2, charge -1, SMILES CC(=O)[O-]
- N-Acetyl-O-acetylneuraminate (MNXM740041; seedM:cpd02325)
- H2O (WATER; mnx:WATER), H2O, charge 0, SMILES [H]O[H]
EC numbers: 3.1.1.53 (sialate O-acetylesterase)

The same reaction in each source database:
- ModelSEED rxn15264 (N-Acyl-O-acetylneuraminate O-acetylesterase; R01810): H2O + N-Acetyl-O-acetylneuraminate = Acetate + H+ + N-Acetyl-alpha-neuraminate
